Inhibition of myostatin (MSTN) and activin signalling by the soluble activin type IIB receptor (ActRIB)
Treating cancer cachexia to treat cancer. Se-Jin Lee, et al. Skelet Muscle. 2011;1:2-2. PMC3143902, F1

Inhibition of myostatin (MSTN) and activin signalling by the soluble activin type IIB receptor (ActRIB). MSTN and activin signal to target cells by binding initially to the two activin type II receptors, ActRIIA and/or ActRIIB (also called Acvr2 and Acvr2b, respectively) and then to the type I receptors, ALK4 and/or ALK5. The activated type I receptors phosphorylate the intracellular mediators of signalling, Smad2 and/or Smad3. Signalling through this pathway results in the inhibition of muscle differentiation and growth. The activities of MSTN and activin are regulated normally by a number of different extracellular binding proteins, such as follistatin and FSTL-3. The soluble form of ActRIIB (ActRIIB/Fc) can act as a ligand trap by binding MSTN and activin and preventing the ligands from binding to their true receptors.

Possible Homo sapiens genes, matched automatically to the figure's text: ALK, SMAD3, SMAD2
Possible Mus musculus genes, matched automatically to the figure's text: Alk, Smad3, Smad2
